Possible Homo sapiens genes, matched automatically to the figure's text: RUNX2, ATF4, CYP11A1, STAR
Possible Mus musculus genes, matched automatically to the figure's text: Runx2, Atf4, Cyp11a1, Star

Caption: shows the effects of osteoblast-secreted osteocalcin on glucose homeostasis and its novel role in regulating testosterone production in the leydig cells. In stage 1, activation of insulin receptor can negatively regulate the expression of ESP (FoxO1 and AFT4 can regulate its transcription). Insulin signaling can also inhibit OPG (osteoprotegerin), a negative regulator of osteoclastogenesis. Osteocalcin, once activated (), can act on the pancreas () (GPCR6A?) and the testes through the GPCR6A receptor, which activates the CREB signaling pathway leading to an increase in testosterone production through transcriptional upregulation of the various enzymes involved in its biosynthetic pathway (). OCN osteocalcin, ESP osteo-testicular protein tyrosine phosphatase, OPG (osteoprotegerin), TCPTP1 (T-Cell Protein Tyrosine Phosphatase), GPCR6A (member of family C, G protein coupled receptor), StAR (steroidogenic acute regulatory protein), CYP11a1(cholesterol side chain cleavage enzyme), CYP17(cytochrome P450 17a)
Paper: Bone as an Endocrine Organ. Anyonya R Guntur, et al. Endocr Pract. ;18(5):758-762. PMC3571654, F1
Pathway figure: shows the effects of osteoblast-secreted osteocalcin on glucose homeostasis and its novel role in regulating testosterone production in the leydig cells
